ModelSEED biochemistry: EC 2.3.1 (part 11 of 11)

1278 reactions.

rxn38482 | 3-oxo-hexanoyl-[acyl-carrier protein] synthase | Butyryl-ACP + Malonyl-acyl-carrierprotein- <=> CO2 + 3-Oxohexanoyl-[acp] + ACP | EC 2.3.1.179, 2.3.1.180, 2.3.1.41, 2.3.1.85, 2.3.1.86; KEGG R04952; MetaCyc RXN-9516; BiGG 3OAS60, CEM1_2, FAS2_2_1, MCMAT2; Rhea 41820, 41821, 41822, 41823; also called 3-oxoacyl-[acyl-carrier-protein] synthase; 3-oxoacyl-[acyl-carrier-protein] synthase (n-C6:0); 3-oxoacyl-[acyl-carrier-protein] synthase III, beta-ketoacyl-ACP synthase III / 3-ketoacyl-acyl carrier protein synthase III (KAS III); 3-oxoacyl-[acyl-carrier-protein] synthase homolog; obsolete duplicate of rxn05346, rxn25639, rxn31268
rxn38485 | 3-oxo-octanoyl-[acyl-carrier protein] synthase | H+ + Hexanoyl-ACP + Malonyl-acyl-carrierprotein- <=> CO2 + 3-oxooctanoyl-acp + ACP | EC 2.3.1.179, 2.3.1.180, 2.3.1.41, 2.3.1.85, 2.3.1.86; KEGG R04957; MetaCyc RXN-9523; BiGG 3OAS80, CEM1_3, FAS2_3_1, MCMAT3; Rhea 41836, 41837, 41838, 41839; also called 3-oxoacyl-[acyl-carrier-protein] synthase; 3-oxoacyl-[acyl-carrier-protein] synthase (n-C8:0); 3-oxoacyl-[acyl-carrier-protein] synthase III, beta-ketoacyl-ACP synthase III / 3-ketoacyl-acyl carrier protein synthase III (KAS III); 3-oxoacyl-[acyl-carrier-protein] synthase homolog; not balanced as written (CI:-1); obsolete duplicate of rxn05350, rxn25640, rxn31270
rxn38486 | 3-oxo-decanoyl-[acyl-carrier protein] synthase | Octanoyl-ACP + Malonyl-acyl-carrierprotein- <=> CO2 + 3-oxodecanoyl-acp + ACP | EC 2.3.1.179, 2.3.1.180, 2.3.1.41, 2.3.1.85, 2.3.1.86; KEGG R04960; MetaCyc RXN-9527; BiGG 3OAS100, CEM1_4, FAS2_4_1, MCMAT4; Rhea 41852, 41853, 41854, 41855; also called 3-oxoacyl-[acyl-carrier-protein] synthase; 3-oxoacyl-[acyl-carrier-protein] synthase (n-C10:0); 3-oxoacyl-[acyl-carrier-protein] synthase III, beta-ketoacyl-ACP synthase III / 3-ketoacyl-acyl carrier protein synthase III (KAS III); 3-oxoacyl-[acyl-carrier-protein] synthase homolog; obsolete duplicate of rxn05343, rxn25642, rxn31271
rxn38487 | 3-oxo-dodecanoyl-[acyl-carrier protein] synthase | Decanoyl-ACP + Malonyl-acyl-carrierprotein- <=> CO2 + 3-oxododecanoyl-acp + ACP | EC 2.3.1.179, 2.3.1.180, 2.3.1.41, 2.3.1.85, 2.3.1.86; KEGG R04963; MetaCyc RXN-9531; BiGG 3OAS120, CEM1_5, FAS2_5_1, MCMAT5; Rhea 41868, 41869, 41870, 41871; also called 3-oxoacyl-[acyl-carrier-protein] synthase; 3-oxoacyl-[acyl-carrier-protein] synthase (n-C12:0); 3-oxoacyl-[acyl-carrier-protein] synthase III, beta-ketoacyl-ACP synthase III / 3-ketoacyl-acyl carrier protein synthase III (KAS III); 3-oxoacyl-[acyl-carrier-protein] synthase homolog; obsolete duplicate of rxn05348, rxn25644, rxn31273
rxn38490 | beta-ketoacyl-ACP synthetase | Dodecanoyl-ACP + Malonyl-acyl-carrierprotein- <=> CO2 + 3-oxotetradecanoyl-acp + ACP | EC 2.3.1.179, 2.3.1.180, 2.3.1.41, 2.3.1.85, 2.3.1.86; KEGG R04726; MetaCyc RXN-9535; BiGG 3OAS140, CEM1_6, FAS2_6_1, MCMAT6; Rhea 41884, 41885, 41886, 41887; also called 3-ketoacyl-acyl carrier protein synthase; 3-oxoacyl-[acyl-carrier-protein] synthase; 3-oxoacyl-[acyl-carrier-protein] synthase (n-C14:0); 3-oxoacyl-[acyl-carrier-protein] synthase III, beta-ketoacyl-ACP synthase III / 3-ketoacyl-acyl carrier protein synthase III (KAS III); obsolete duplicate of rxn05345, rxn25645, rxn31259
rxn41040 | unnamed reaction | H+ + Malonyl-acyl-carrierprotein- + Acyl-[acyl-carrier protein] <=> CO2 + ACP | EC 2.3.1.179, 2.3.1.41; MetaCyc 2.3.1.41-RXN; not balanced as written (MI:C:-5/H:-7/O:-2/R:-2/S:-1|CI:-1)
rxn08766 | FabH | Acetyl-CoA + Malonyl-acyl-carrierprotein- <=> CoA + CO2 + Acetoacetyl-ACP | EC 2.3.1.180; KEGG R10707; MetaCyc 2.3.1.180-RXN; BiGG KAS15; also called 3-ketoacyl-acyl carrier protein synthase III; 3-oxoacyl:ACP synthase III; KAS III; KASIII
rxn21856 | 3-oxo-glutaryl-[acp] methyl ester synthase | Malonyl-acyl-carrierprotein- + Malonyl-CoA methyl ester <=> CoA + CO2 + 3-Ketoglutaryl-ACP-methyl-ester | EC 2.3.1.180; MetaCyc RXN-11474; not balanced as written (MI:C:3/H:4/N:1/O:1/R:1|CI:2)
rxn07580 | octanoyl-[acp]:protein N6-octanoyltransferase | Octanoyl-ACP + Apoprotein <=> H+ + ACP + Protein N6-(octanoyl)lysine | EC 2.3.1.181; KEGG R07766
rxn07583 | lipoyl-[acp]:protein N6-lipoyltransferase | Lipoyl-ACP + Apoprotein <=> H+ + ACP + Protein N6-(lipoyl)lysine | EC 2.3.1.181; KEGG R07769; not balanced as written (MI:C:11/H:21/N:2/O:7/P:1|CI:-2)
rxn23336 | octanoyl:GcvH transferase | Octanoyl-ACP + Gcv-H <=> H+ + ACP + Octanoylated-Gcv-H | EC 2.3.1.181; MetaCyc RXN-13037
rxn26482 | LipB | Octanoyl-ACP + Lipoyl-Protein <=> ACP + Octanoylated-domains | EC 2.3.1.181; MetaCyc RXN0-947; also called lipoate/octanoate transferase; lipoyl (octanoyl)-[acyl-carrier-protein]-protein N-lipoyltransferase; lipoyl (octanoyl)-acyl carrier protein:protein transferase; lipoyl(octanoyl) transferase; not balanced as written (CPDFORMERROR)
rxn27507 | Lipoyl(octanoyl) transferase | Octanoyl-ACP + General-Protein-Substrates + OCTANOYL-ACP <=> ACP + Protein-N-6-octanoyl-lysines | EC 2.3.1.181; not balanced as written (CPDFORMERROR)
rxn43400 | unnamed reaction | Octanoyl-ACP + BCCP-monomers <=> H+ + ACP + Octanoylated-domains | EC 2.3.1.181; MetaCyc RXN0-947
rxn05109 | R07399 | H2O + Pyruvate + Acetyl-CoA => CoA + H+ + D-Citramalate | EC 2.3.1.182; dG'0 -8.1 +/- 0.3 kcal/mol (eQuilibrator); KEGG R07399; MetaCyc RXN-7743; Rhea 19045, 19046, 19047, 19048; also called (R)-citramalate synthase; CimA
rxn31994 | - | H2O + Pyruvate + Acetyl-CoA => CoA + H+ + D-Citramalate | EC 2.3.1.182; dG'0 -8.1 +/- 0.3 kcal/mol (eQuilibrator); KEGG R07399; MetaCyc RXN-7743; Rhea 19045, 19046, 19047, 19048; also called (R)-citramalate synthase; CimA; obsolete duplicate of rxn05109
rxn14279 | acetyl-CoA:phosphinothricin N-acetyltransferase | Acetyl-CoA + Phosphinothricin <=> CoA + H+ + N-Acetylphinothricin | EC 2.3.1.183; KEGG R08938
rxn15875 | acetyl-CoA:phosphinothricin N-acetyltransferase | Acetyl-CoA + L-2-Amino-4-(hydroxymethylphosphinyl)butanoate <=> CoA + H+ + N-Acetylphinothricin | EC 2.3.1.183; KEGG R08938; MetaCyc RXN-9382
rxn25530 | phosphinothricin acetyltransferase | Acetyl-CoA + CPD-9998 <=> CoA + H+ + N-Acetylphinothricin | EC 2.3.1.183; MetaCyc RXN-9382; also called PAT; PPT acetyltransferase; Pt-N-acetyltransferase; ac-Pt
rxn13855 | Acyl-homoserine-lactone synthase | S-Adenosyl-L-methionine + 3-oxododecanoyl-acp <=> H+ + 5-Methylthioadenosine + ACP + N-(3-oxo-dodecanoyl)-L-homoserine lactone | EC 2.3.1.184; MetaCyc RXN-10023
rxn13860 | butyryl-[acyl-carrier protein]:S-adenosyl-L-methionine butyryltranserase (lactone-forming, methylthioadenosine-releasing) | S-Adenosyl-L-methionine + Butyryl-ACP <=> H+ + 5-Methylthioadenosine + N-Butyryl-L-homoserine lactone + ACP | EC 2.3.1.184; KEGG R08939; MetaCyc RXN-10024; also called Acyl-homoserine-lactone synthase; butyryl-[acyl-carrier protein]:S-adenosyl-L-methioninebutyryltranserase (lactone-forming, methylthioadenosine-releasing)
rxn14232 | butyryl-[acyl-carrier protein]:S-adenosyl-L-methioninebutyryltranserase (lactone-forming, methylthioadenosine-releasing) | S-Adenosyl-L-methionine + Butyryl-ACP <=> H+ + 5-Methylthioadenosine + N-Butyryl-L-homoserine lactone + ACP | EC 2.3.1.184; KEGG R08939; MetaCyc RXN-10024; also called Acyl-homoserine-lactone synthase; butyryl-[acyl-carrier protein]:S-adenosyl-L-methionine butyryltranserase (lactone-forming, methylthioadenosine-releasing); obsolete duplicate of rxn13860
rxn14374 | acyl-[acyl-carrier protein]:S-adenosyl-L-methionine acyltranserase (lactone-forming, methylthioadenosine-releasing) | S-Adenosyl-L-methionine + Acyl-[acyl-carrier protein] <=> 5-Methylthioadenosine + ACP + N-Acyl-L-homoserine lactone | EC 2.3.1.184; KEGG R08940; also called acyl-[acyl-carrier protein]:S-adenosyl-L-methionine acyltranserase(lactone-forming, methylthioadenosine-releasing); not balanced as written (MI:C:9/H:16/N:2/O:7/P:1|CI:-3)
rxn17470 | autoinducer synthase | S-Adenosyl-L-methionine + Acyl-[acyl-carrier protein] <=> 5-Methylthioadenosine + ACP + Acyl-homoserine-lactones | EC 2.3.1.184; MetaCyc 2.3.1.184-RXN; also called AHL synthase; AHS; AHSL synthase; AhyI; not balanced as written (MI:C:9/H:16/N:2/O:7/P:1|CI:-3)
rxn20811 | Acyl-homoserine-lactone synthase | S-Adenosyl-L-methionine + 3-oxooctanoyl-acp <=> H+ + 5-Methylthioadenosine + OOHL + ACP | EC 2.3.1.184; MetaCyc RXN-10020
rxn20812 | Acyl-homoserine-lactone synthase | S-Adenosyl-L-methionine + 3-Oxohexanoyl-[acp] <=> H+ + 5-Methylthioadenosine + N-(3-Oxohexanoyl)homoserine lactone + ACP | EC 2.3.1.184; MetaCyc RXN-10022
rxn20813 | Acyl-homoserine-lactone synthase | S-Adenosyl-L-methionine + Octanoyl-ACP <=> H+ + 5-Methylthioadenosine + ACP + AI-1-2 (Vibrio fischeri) | EC 2.3.1.184; MetaCyc RXN-10025
rxn20814 | Acyl-homoserine-lactone synthase | S-Adenosyl-L-methionine + Beta-3-hydroxybutyryl-ACPs <=> H+ + 5-Methylthioadenosine + ACP + AI-1 (Vibrio harveyi) | EC 2.3.1.184; MetaCyc RXN-10026
rxn14268 | acyl-CoA:tropine O-acyltransferase | Tropine + Acyl-CoA <=> CoA + Tropine ester | EC 2.3.1.185; KEGG R08712
rxn14332 | acetyl-CoA:tropine O-acetyltransferase | Acetyl-CoA + Tropine <=> CoA + Acetyltropine | EC 2.3.1.185; dG'0 1.7 +/- 0.6 kcal/mol (eQuilibrator); KEGG R06735
rxn24723 | RXN-8254.c | Tropine + phenyllactatyl-CoA => CoA + 6 H+ + Littorine | EC 2.3.1.185; MetaCyc RXN-8254; not balanced as written (CI:6)
rxn25486 | tropine acyltransferase | Tropine + ACYL-COA <=> CoA + O-acyltropines | EC 2.3.1.185; MetaCyc RXN-9294; also called TAT; acetyl-CoA:tropan-3-ol acyltransferase; acyl-CoA:tropine O-acyltransferase; tropine acetyltransferase
rxn14287 | acetyl-CoA:pseudotropine O-acetyltransferase | Acetyl-CoA + Pseudotropine <=> CoA + Acetylpseudotropine | EC 2.3.1.186; dG'0 1.7 +/- 0.6 kcal/mol (eQuilibrator); KEGG R06736
rxn14300 | acyl-CoA:pseudotropine O-acyltransferase | Pseudotropine + Acyl-CoA <=> CoA + O-Acylpseudotropine | EC 2.3.1.186; KEGG R08713
rxn25487 | acetyl-CoA:pseudotropine acyltransferase | Pseudotropine + ACYL-COA <=> CoA + O-acylpseudotropines | EC 2.3.1.186; MetaCyc RXN-9295; also called PAT; acyl-CoA:pseudotropine O-acyltransferase; pseudotropine acetyltransferase; pseudotropine acyltransferase
rxn14087 | acetyl-[acyl-carrier-protein]: malonate S-[acyl-carrier-protein]transferase | H+ + Malonate + Acetyl-ACP <=> Acetate + Malonyl-acyl-carrierprotein- | EC 2.3.1.187; KEGG R08944; Rhea 17649, 17650, 17651, 17652; also called acetyl-[acyl-carrier-protein]: malonateS-[acyl-carrier-protein]transferase
rxn25792 | acetyl-S-ACP:malonate ACP-SH transferase | Malonate + Malonate-Decarboxylases-Acetyl-Form <=> Acetate + Malonate-Decarboxylases-Malonyl-Form | EC 2.3.1.187; MetaCyc RXN-9729; also called ACP transferase; MadA; MdcA; acetyl-S-ACP:malonate ACP transferase
rxn15971 | feruloyl-CoA:16-hydroxypalmitate feruloyltransferase | Feruloyl-CoA + 16-Hydroxypalmitate <=> CoA + 16-Feruloyloxypalmitate | EC 2.3.1.188; dG'0 -1.3 +/- 0.6 kcal/mol (eQuilibrator); KEGG R09106; MetaCyc RXN-10749; Rhea 26470, 26471, 26472, 26473; also called HHT; hydroxycinnamoyl-CoA omega-hydroxypalmitic acid O-hydroxycinnamoyltransferase; omega-hydroxypalmitate O-feruloyl transferase
rxn16464 | acetyl-CoA:desacetylmycothiol N-acetyltransferase | Acetyl-CoA + 1-O-[2-(L-Cysteinamido)-2-deoxy-alpha-D-glucopyranosyl]-1D-myo-inositol <=> CoA + H+ + Mycothiol | EC 2.3.1.189; dG'0 -3.9 +/- 0.6 kcal/mol (eQuilibrator); KEGG R09622; MetaCyc RXN1G-4; Rhea 26172, 26173, 26174, 26175; also called MshD; acetyl-CoA:desacetylmycothiol O-acetyltransferase; mycothiol synthase
rxn09953 | acetyl-CoA:acetoin O-acetyltransferase | NAD + CoA + ACTN <=> NADH + Acetyl-CoA + H+ + Acetaldehyde | EC 2.3.1.190; dG'0 -0.4 +/- 0.7 kcal/mol (eQuilibrator); KEGG R09524; MetaCyc RXN-9718; Rhea 27369, 27370, 27371, 27372; also called Acetoin dehydrogenase; AoDH ES; acetoin dehydrogenase; acetoin dehydrogenase complex
rxn16365 | acetyl-CoA:acetoin O-acetyltransferase | NAD + CoA + (R)-Acetoin <=> NADH + Acetyl-CoA + H+ + Acetaldehyde | EC 2.3.1.190; dG'0 0.3 +/- 0.7 kcal/mol (eQuilibrator); KEGG R09524
rxn06723 | (3R)-3-hydroxymyristoyl-[acyl-carrier protein]:UDP-3-O-[(3R)-3-hydroxymyristoyl]-alpha-D-glucosamine N-acetyltransferase | UDP-2,3-bis(3-hydroxytetradecanoyl)glucosamine + ACP <=> UDP-3-O-(beta-hydroxymyristoyl)-D-glucosamine + HMA | EC 2.3.1.191; KEGG R04550; MetaCyc UDPHYDROXYMYRGLUCOSAMNACETYLTRANS-RXN; BiGG U23GAAT; also called UDP-3-O-(3-hydroxymyristoyl)glucosamine N-acyltransferase; UDP-3-O-(3-hydroxymyristoyl)glucosamine acyltransferase; UDP-3-O-(R-3-hydroxymyristoyl)-glucosamine N-acyltransferase; UDP-3-O-acyl-glucosamine N-acyltransferase; not balanced as written (CI:2)
rxn26343 | acetyl-CoA: [elongator tRNAMet]-cytidine34 N4-acetyltransferase (ATP-hydrolysing) | H2O + ATP + Acetyl-CoA + Elongation-tRNAmet <=> ADP + Phosphate + CoA + H+ + Elongator-tRNAMet-acetylcytidine | EC 2.3.1.193; MetaCyc RXN0-5418; also called TmcA; YpfI; tRNAMet cytidine acetyltransferase
rxn44743 | unnamed reaction | H2O + ATP + Acetyl-CoA + 16S-rRNA-cytidine1402 <=> ADP + Phosphate + CoA + H+ + Elongator-tRNAMet-acetylcytidine | EC 2.3.1.193; MetaCyc RXN0-5418
rxn16368 | acetyl-CoA:malonyl-CoA C-acetyltransferase (decarboxylating) | Acetyl-CoA + H+ + Malonyl-CoA <=> CoA + CO2 + Acetoacetyl-CoA | EC 2.3.1.194; KEGG R09527; MetaCyc RXN-11497; Rhea 28250, 28251, 28252, 28253; also called NphT7; acetoacetyl-CoA synthase
rxn44981 | unnamed reaction | CoA + CO2 => Acetyl-CoA + H+ + Malonyl-CoA | EC 2.3.1.194; MetaCyc RXN-11497; not balanced as written (MI:C:-25/H:-36/N:-7/O:-18/P:-3/S:-1|CI:4)
rxn16473 | acetyl-CoA:(3Z)-hex-3-en-1-ol acetyltransferase | Acetyl-CoA + 3-Hexenol <=> CoA + (Z)-3-Hexen-1-ol acetate | EC 2.3.1.195; dG'0 0.4 +/- 0.6 kcal/mol (eQuilibrator); KEGG R09631; MetaCyc RXN-11852; Rhea 28254, 28255, 28256, 28257; also called (Z)-3-hexen-1-ol acetyltransferase; At3g03480; CHAT
rxn16369 | benzoyl-CoA:benzyl alcohol O-benzoyltransferase | Benzoyl-CoA + Phenylcarbinol <=> CoA + Benzyl benzoate | EC 2.3.1.196; dG'0 -1.7 +/- 0.6 kcal/mol (eQuilibrator); KEGG R09528; MetaCyc RXN-6724; Rhea 30411, 30412, 30413, 30414; also called benzoyl-CoA:benzyl alcohol benzoyltransferase; benzoyl-CoA:benzyl alcohol/phenylethanol benzoyltransferase; benzoyl-coenzyme A:benzyl alcohol benzoyltransferase; benzoyl-coenzyme A:phenylethanol benzoyltransferase
rxn16713 | acetyl-CoA:dTDP-3-amino-3,6-dideoxy-alpha-D-galactopyranose 3-N-acetyltransferase | Acetyl-CoA + dTDP-3-amino-3,6-dideoxy-alpha-D-galactopyranose <=> CoA + H+ + dTDP-3-acetamido-3,6-dideoxy-alpha-D-galactopyranose | EC 2.3.1.197; dG'0 -4.7 +/- 0.6 kcal/mol (eQuilibrator); KEGG R09873; MetaCyc RXN-12806; Rhea 32095, 32096, 32097, 32098; also called bifunctional ketoisomerase / Nacetyltransferase; dTDP-3-amino-3,6-dideoxy-alpha-D-galactopyranose 3-N-acetyltransferase
rxn07173 | Acyl-CoA:sn-glycerol-3-phosphate 2-O-acyltransferase | Glycerol-3-phosphate + Acyl-CoA <=> CoA + 2-Acyl-sn-glycerol 3-phosphate | EC 2.3.1.198; KEGG R06872
rxn41621 | unnamed reaction | Glycerol-3-phosphate + 22-carboxy-docosanoyl-CoA <=> CoA + 1-lyso-2-C22:0-alpha,omega-dicaboxyl-phosphatidic acid | EC 2.3.1.198; dG'0 2.0 +/- 0.6 kcal/mol (eQuilibrator); MetaCyc RXN-13734
rxn41928 | unnamed reaction | BCCP-monomers + PROTEIN-LIPOYLLYSINE <=> Gcv-H + Lipoyl-Protein-N6-lipoyllysine | EC 2.3.1.200; MetaCyc RXN-13032
rxn40004 | acetyl-CoA:UDP-2-acetamido-3-amino-2,3-dideoxy-alpha-D-glucuronate 3-N-acetyltransferase | Acetyl-CoA + UDP-2-acetamido-3-amino-2,3-dideoxy-alpha-D-glucuronate <=> CoA + H+ + UDP-2,3-diacetamido-2,3-dideoxy-alpha-D-glucuronate | EC 2.3.1.201; dG'0 -5.0 +/- 0.6 kcal/mol (eQuilibrator); KEGG R10100; MetaCyc RXN-13589; Rhea 33587, 33588, 33589, 33590
rxn20797 | RXN-10000.c | Acetyl-CoA + UDP-4-amino-4,6-dideoxy-N-acetyl-beta-L-altrosamine <=> CoA + H+ + UDP-2,4-bis(acetylamino)-2,4,6-trideoxy-beta-L-altropyranose | EC 2.3.1.202; dG'0 -6.0 +/- 0.5 kcal/mol (eQuilibrator); MetaCyc RXN-10000
rxn40003 | acetyl-CoA:UDP-4-amino-4,6-dideoxy-N-acetyl-alpha-D-glucosamine N-acetyltransferase | Acetyl-CoA + UDP-2-acetamido-4-amino-2,4,6-trideoxyglucose <=> CoA + H+ + UDP-2,4-diacetamido-2,4,6-trideoxy-alpha-D-glucopyranose | EC 2.3.1.203; dG'0 -6.0 +/- 0.5 kcal/mol (eQuilibrator); KEGG R10099; also called acetyl-CoA:UDP-2-acetamido-4-amino-2,4,6-trideoxyglucose 4-N-acetyltransferase
rxn40803 | unnamed reaction | BCCP-monomers + Octanoylated-Gcv-H <=> Gcv-H + Octanoylated-domains | EC 2.3.1.204; MetaCyc RXN-13036
rxn40077 | acetyl-CoA:fumigaclavine B O-acetyltransferase | Acetyl-CoA + Fumigaclavine B <=> CoA + Fumigaclavine A | EC 2.3.1.205; KEGG R10200
rxn43562 | fumigaclavine B acetylase | Acetyl-CoA + (2R,3S,4S,7R)-3-hydroxy-4,6-dimethyl-6,11-diazatetracyclo[7.6.1.02,7.012,16]hexadeca-1(16),9,12,14-tetraen-6-ium <=> CoA + (2R,3S,4S,7R)-3-(acetyloxy)-4,6-dimethyl-6,11-diazatetracyclo[7.6.1.02,7.012,16]hexadeca-1(16),9,12,14-tetraen-6-ium | EC 2.3.1.205; dG'0 1.7 +/- 0.6 kcal/mol (eQuilibrator); MetaCyc RXN-11366; Rhea 34267, 34268, 34269, 34270
rxn40058 | malonyl-CoA:hexanoyl-CoA malonyltransferase (3,5,7-trioxododecanoyl-CoA-forming) | 3 H+ + 3 Malonyl-CoA + Hexanoyl-CoA <=> 3 CoA + 3 CO2 + 3,5,7-Trioxododecanoyl-CoA | EC 2.3.1.206; KEGG R10171; MetaCyc RXN-7852; Rhea 34119, 34120, 34121, 34122
rxn40059 | octanoyl-CoA:malonyl-[acyl-carrier protein] C-heptanoyltransferase (decarboxylating, CoA-forming) | Octanoyl-CoA + Malonyl-acyl-carrierprotein- <=> CoA + CO2 + 3-oxodecanoyl-acp | EC 2.3.1.207; KEGG R10172; MetaCyc RXN-13613; Rhea 42264, 42265, 42266, 42267
rxn40060 | malonyl-CoA:2-hydroxybenzoyl-CoA malonyltransferase | Malonyl-CoA + 2-hydroxybenzoyl-CoA => 2 CoA + CO2 + 4-Hydroxycoumarin | EC 2.3.1.208; KEGG R10173
rxn43612 | unnamed reaction | Malonyl-CoA + 2-hydroxybenzoyl-CoA => 2 CoA + CO2 + 4-coumarinol | EC 2.3.1.208; MetaCyc RXN-11171; Rhea 34175, 34176, 34177, 34178
rxn40061 | acetyl-CoA:dTDP-4-amino-4,6-dideoxy-alpha-D-glucose N-acetyltransferase | Acetyl-CoA + dTDP-4-amino-4,6-dideoxy-D-glucose <=> CoA + H+ + dTDP-4-acetamido-4,6-dideoxy-D-glucose | EC 2.3.1.209; dG'0 -1.1 +/- 0.7 kcal/mol (eQuilibrator); KEGG R10174; MetaCyc RXN-13755; Rhea 34531, 34532, 34533, 34534
rxn40092 | 4-coumaroyl-CoA:malonyl-CoA 4-coumaryltransferase (bisdemethoxycurcumin-forming) | H2O + H+ + Malonyl-CoA + 2 4-Coumaroyl-CoA <=> 3 CoA + 2 CO2 + Bisdemethoxycurcumin | EC 2.3.1.211; KEGG R10233; MetaCyc RXN-13958; also called curcuminoid synthase
rxn40094 | 1-O-(4-hydroxycinnamoyl)-beta-D-glucose:cyanidin 3-O-(6-O-beta-D-glucosyl-2-O-beta-D-xylosyl-beta-D-galactoside) 6'''-O-(4-hydroxycinnamoyl)transferase | Cyanidin 3-O-(6''-glucosyl-2''-xylosylgalactoside) + p-Coumaroyl-D-glucose <=> beta-D-Glucose + Cyanidin 3-O-[6-O-(6-O-4-hydroxycinnamoyl-beta-D-glucosyl)-2-O-beta-D-xylosyl-beta-D-galactoside] | EC 2.3.1.213; KEGG R10236
rxn42790 | unnamed reaction | 1-Feruloyl-D-glucose + cyanidin 3-O-(6-O-beta-D-glucosyl-2-O-beta-D-xylosyl-beta-D-galactoside) <=> D-Glucose + H+ + cyanidin O-O-[6-O-(6-O-feruloyl-beta-D-glucosyl)-2-O-beta-D-xylosyl-beta-D-galactoside] | EC 2.3.1.213; MetaCyc RXN-15323
rxn21299 | RXN-11.c | 4 H+ + 5 Malonyl-CoA => H2O + 5 CoA + 5 CO2 + 5,7-dihydroxy-2-methylchromone | EC 2.3.1.216; KEGG R10238; MetaCyc RXN-11; Rhea 34839, 34840, 34841, 34842; also called malonyl-CoA:malonyl-CoA malonyltransferase (5,7-dihydroxy-2-methyl-4H-chromen-4-one-forming)
rxn40096 | malonyl-CoA:hexanoate malonyltransferase (norsolorinic acid anthrone-forming) | 7 H+ + 7 Malonyl-CoA + Hexanoyl-ACP <=> 2 H2O + 7 CoA + 7 CO2 + ACP + norsolorinate anthrone | EC 2.3.1.221; KEGG R10239; MetaCyc RXN-9479; Rhea 35179, 35180, 35181, 35182; not balanced as written (CI:-1)
rxn42291 | unnamed reaction | Acetyl-CoA + trans-2,3-dehydroadipyl-coA <=> CoA + 3-Oxo-5,6-dehydrosuberyl-CoA | EC 2.3.1.223; dG'0 7.4 +/- 0.4 kcal/mol (eQuilibrator); MetaCyc RXN0-6512
rxn13371 | phenylethanol acetyltransferase | Acetyl-CoA + 2-phenylethanol <=> CoA + Phenethyl acetate | EC 2.3.1.224, 2.3.1.84; dG'0 0.1 +/- 0.6 kcal/mol (eQuilibrator); MetaCyc RXN-13542; BiGG OHACT5; Rhea 64836, 64837, 64838, 64839; also called Alcohol Acetyltransferase (Phenylethanol alcohol)
rxn24202 | RXN-6762.c | Acetyl-CoA + Phenylcarbinol <=> CoA + benzylacetate | EC 2.3.1.224, 2.3.1.84; dG'0 -0.2 +/- 0.5 kcal/mol (eQuilibrator); KEGG R10473; MetaCyc RXN-6762; Rhea 36147, 36148, 36149, 36150; also called acetyl-CoA:benzylalcohol O-acetyltransferase
rxn40272 | palmitoyl-CoA:[protein]-L-cysteine S-palmitoyltransferase | Palmitoyl-CoA + Protein L-cysteine <=> CoA + S-Palmitoylprotein | EC 2.3.1.225; KEGG R10484
rxn45003 | unnamed reaction | Palmitoyl-CoA + PROT-CYS <=> CoA + S-palmitoyl-L-cysteine-in-proteins | EC 2.3.1.225; MetaCyc RXN-14554
rxn25258 | RXN-8947.c | H2O + H+ + Malonyl-CoA + 1-Pyrroline-5-carboxylate => CoA + CO2 + (2S,5S)-trans-Carboxymethylproline | EC 2.3.1.226; KEGG R10485; MetaCyc RXN-8947; Rhea 36663, 36664, 36665, 36666; also called malonyl-CoA:(S)-1-pyrroline-5-carboxylate malonyltransferase (cyclizing)
rxn40293 | acetyl-CoA:GDP-4-amino-4,6-dideoxy-alpha-D-mannose N-acetyltransferase | Acetyl-CoA + 4-amino-4,6-dideoxy-D-mannose <=> CoA + H+ + GDP-4-acetamido-4,6-dideoxy-alpha-D-mannose | EC 2.3.1.227; dG'0 -4.7 +/- 0.6 kcal/mol (eQuilibrator); KEGG R10514; MetaCyc RXN-14698; Rhea 36811, 36812, 36813, 36814
rxn40302 | isovaleryl-CoA:S-adenosyl-L-methionine isovaleryltranserase (lactone-forming, methylthioadenosine-releasing) | S-Adenosyl-L-methionine + Isovaleryl-CoA => CoA + H+ + 5-Methylthioadenosine + N-Isovaleryl-L-homoserine lactone | EC 2.3.1.228; KEGG R10526; MetaCyc RXN-14718; Rhea 37471, 37472, 37473, 37474
rxn40305 | 4-coumaroyl-CoA:S-adenosyl-L-methionine trans-4-coumaroyltranserase (lactone-forming, methylthioadenosine-releasing) | S-Adenosyl-L-methionine + 4-Coumaroyl-CoA => CoA + H+ + 5-Methylthioadenosine + N-(4-Coumaroyl)-L-homoserine lactone | EC 2.3.1.229; KEGG R10529; MetaCyc RXN-14719
rxn40345 | anthraniloyl-CoA:3-oxodecanoate C-anthraniloyltransferase (decarboxylating) | H+ + Anthranilyl-CoA + 3-Oxodecanoate => H2O + CoA + CO2 + 2-heptyl-4(1H)-quinolone | EC 2.3.1.230; KEGG R10589
rxn46268 | unnamed reaction | H+ + Octanoyl-CoA + (2-aminobenzoyl)acetate => H2O + CoA + CO2 + 2-heptyl-4(1H)-quinolone | EC 2.3.1.230; MetaCyc RXN-17711; Rhea 50396, 50397, 50398, 50399
rxn40343 | S-adenosyl-L-methionine:tRNA(Phe) {7-[(3S)-3-amino-3-(methoxycarbonyl)propyl]wyosine37-N}-methyltransferase (carbon dioxide-adding) | CO2 + S-Adenosyl-L-methionine + 7-[(3S)-3-Amino-3-(methoxycarbonyl)propyl]wyosine in tRNA(Phe) <=> S-Adenosyl-homocysteine + 3 H+ + Wybutosine in tRNA(Phe) | EC 2.3.1.231; KEGG R10587
rxn40525 | unnamed reaction | CO2 + S-Adenosyl-L-methionine + yW-58 <=> S-Adenosyl-homocysteine + 2 H+ + tRNAPhe-wybutosine | EC 2.3.1.231; MetaCyc RXN-14520
rxn40423 | anthraniloyl-CoA:methanol O-anthraniloyltransferase | Methanol + Anthranilyl-CoA <=> CoA + O-Methyl anthranilate | EC 2.3.1.232; KEGG R10681; MetaCyc RXN-14835; Rhea 37659, 37660, 37661, 37662
rxn41997 | unnamed reaction | 5 H+ + 5 Malonyl-CoA => H2O + 5 CoA + 5 CO2 + 1,3,6,8-Naphthalenetetrol | EC 2.3.1.233; MetaCyc RXN-9931; Rhea 41524, 41525, 41526, 41527
rxn46535 | unnamed reaction | 16S-rRNA-adenine1408 + L-Threonylcarbamoyladenylate <=> AMP + H+ + N6-L-threonylcarbamoyladenine37-tRNAs | EC 2.3.1.234; MetaCyc RXN-14570
rxn41919 | unnamed reaction | 8 H+ + 10 Malonyl-CoA => 2 H2O + 10 CoA + 10 CO2 + Tcm F2 | EC 2.3.1.235; MetaCyc RXN-15677
rxn42671 | unnamed reaction | 3 NADPH + Acetyl-CoA + 7 H+ + 5 Malonyl-CoA => 4 H2O + 3 NADP + 6 CoA + 5 CO2 + 5-Methyl-1-naphthoate | EC 2.3.1.236; MetaCyc RXN-15688; Rhea 42836, 42837, 42838, 42839
rxn46516 | unnamed reaction | 2 NADPH + Acetyl-CoA + 6 H+ + 5 Malonyl-CoA => 3 H2O + 2 NADP + 6 CoA + 5 CO2 + 2-hydroxy-5-methyl-1-naphthoate | EC 2.3.1.237; MetaCyc RXN-15689; Rhea 42840, 42841, 42842, 42843
rxn44334 | unnamed reaction | monacolin J acid + 2-methylbutanoyl-LovF <=> ACP + lovastatin acid | EC 2.3.1.238; MetaCyc RXN-15694; not balanced as written (MI:C:-3/H:-4/N:-1/O:-1/R:-1|CI:-2)
rxn45845 | unnamed reaction | 5 NADPH + 11 H+ + Malonyl-CoA => 2 H2O + 5 NADP + 6 CoA + 6 CO2 + 10-Deoxymethynolide | EC 2.3.1.239; MetaCyc RXN-15103; not balanced as written (MI:C:125/H:175/N:35/O:95/P:15/S:5|CI:-25)
rxn42178 | unnamed reaction | 5 NADPH + 12 H+ + Malonyl-CoA => 2 H2O + 5 NADP + 7 CoA + 7 CO2 + Narbonolide | EC 2.3.1.240; MetaCyc RXN-15105; not balanced as written (MI:C:150/H:210/N:42/O:114/P:18/S:6|CI:-30)
rxn44577 | unnamed reaction | 2 NADPH + S-Adenosyl-L-methionine + 3 H+ + 2 Malonyl-CoA + ACP <=> H2O + 2 NADP + 2 CoA + 2 CO2 + S-Adenosyl-homocysteine + 2-methylbutanoyl-LovF | EC 2.3.1.244; MetaCyc RXN-15718; not balanced as written (MI:C:3/H:4/N:1/O:1/R:1|CI:2)
rxn46396 | unnamed reaction | Acetyl-CoA + Glycerone-phosphate <=> CoA + 3-hydroxy-2,4-pentadione-5-phosphate | EC 2.3.1.245; dG'0 7.4 +/- 0.5 kcal/mol (eQuilibrator); MetaCyc RXN-15943; Rhea 44736, 44737, 44738, 44739
rxn39736 | unnamed reaction | 4 H+ + 4 Malonyl-CoA => H2O + 3 CoA + 4 CO2 + 3,5-Dihydroxyphenylacetyl-CoA | EC 2.3.1.246; KEGG R06625; MetaCyc RXN-16276; Rhea 44744, 44745, 44746, 44747
rxn20665 | R125-RXN.c | Acetyl-CoA + (S)-5-Amino-3-oxohexanoate <=> Acetoacetate + 3-Aminobutanoyl-CoA | EC 2.3.1.247; dG'0 -0.9 +/- 0.6 kcal/mol (eQuilibrator); MetaCyc R125-RXN
rxn43734 | unnamed reaction | Spermidine + 2 Sinapoyl-CoA <=> 2 CoA + 2 H+ + N1,N8-bis(sinapoyl)-spermidine | EC 2.3.1.248; MetaCyc RXN-16472; Rhea 45168, 45169, 45170, 45171
rxn42518 | unnamed reaction | 2 4-Coumaroyl-CoA + Spermidine <=> 2 CoA + 2 H+ + N1,N8-bis(coumaroyl)-spermidine | EC 2.3.1.249; MetaCyc RXN-16473; Rhea 45180, 45181, 45182, 45183
rxn44638 | unnamed reaction | Myosin light chain + 16:1-delta9-CoA <=> CoA + Wnt-Protein-O-9Z-hexadecenoyl-L-serine | EC 2.3.1.250; MetaCyc RXN-16481; Rhea 45336, 45337, 45338, 45339; not balanced as written (MI:C:2/H:5/R:1|CI:3)
rxn42289 | unnamed reaction | Lipid IIA + CPD-17523 <=> 2-Acylglycero-Phosphocholines + lipid IIB | EC 2.3.1.251; MetaCyc RXN-16274
rxn43508 | unnamed reaction | 6 NADPH + 9 H+ + 3 D-methylmalonyl-CoA + Icosanoyl-CoA + ACP <=> 3 H2O + 6 NADP + 4 CoA + 3 CO2 | EC 2.3.1.252; MetaCyc RXN-17180; not balanced as written (MI:C:-40/H:-78/N:-2/O:-8/P:-1/R:-1/S:-1|CI:2)
rxn46564 | unnamed reaction | 3 H+ + 3 Malonyl-CoA => 3 CoA + 3 CO2 + Phloroglucinol | EC 2.3.1.253; MetaCyc RXN-17845; Rhea 50380, 50381, 50382, 50383
rxn40712 | unnamed reaction | Acetyl-CoA + L-methionyl-L-asparaginyl-Protein <=> CoA + H+ | EC 2.3.1.254; MetaCyc RXN-17850; not balanced as written (MI:C:-11/H:-18/N:-3/O:-4/R:-1/S:-1)
rxn40516 | unnamed reaction | Acetyl-CoA + N-terminal-L-Serine <=> CoA + H+ + N-terminal-N-Ac-L-Serine | EC 2.3.1.255; MetaCyc RXN-17863
rxn41280 | unnamed reaction | Acetyl-CoA + L-methionyl-L-tryptophanyl-Protein <=> CoA + H+ | EC 2.3.1.256; MetaCyc RXN-17857; not balanced as written (MI:C:-18/H:-22/N:-3/O:-3/R:-1/S:-1)
rxn45539 | unnamed reaction | Acetyl-CoA + N-terminal-L-Serine-Histone-H4 <=> CoA + H+ + N-terminal-N-Ac-L-Serine-Histone-4 | EC 2.3.1.257; MetaCyc RXN-17866
rxn41655 | unnamed reaction | Acetyl-CoA + L-methionyl-L-lysyl-Protein <=> CoA + H+ | EC 2.3.1.258; MetaCyc RXN-17867; not balanced as written (MI:C:-13/H:-25/N:-3/O:-3/R:-1/S:-1|CI:-1)
rxn42225 | unnamed reaction | Acetyl-CoA + L-methionyl--Membrane-Protein <=> CoA + H+ + N-Ac-L-Met-L-Lys-Membrane-Protein | EC 2.3.1.259; MetaCyc RXN-17872, RXN-22633
rxn41964 | unnamed reaction | 8 H+ + 8 Malonyl-CoA + Malonamoyl-OxyC <=> 8 CoA + 8 CO2 + Nonaketamide-OxyC | EC 2.3.1.260; MetaCyc RXN-17985
rxn42040 | unnamed reaction | 18 NADPH + 27 H+ + 9 Malonyl-CoA + 4-Hydroxybenzoyl-pks15 <=> 9 H2O + 18 NADP + 9 CoA + 9 CO2 + 4-hydroxyphenylnonadecanoyl-PKS15 | EC 2.3.1.261; MetaCyc RXN-17236
rxn45231 | unnamed reaction | H+ + Malonyl-CoA + Anthranilyl-CoA <=> CoA + CO2 + (2-aminobenzoyl)acetyl-CoA | EC 2.3.1.262; MetaCyc RXN-17710; Rhea 50472, 50473, 50474, 50475
rxn19080 | AKPTHIOL-RXN.c | CoA + 2-amino-4-ketopentanoate <=> Acetyl-CoA + D-Alanine | EC 2.3.1.263; MetaCyc AKPTHIOL-RXN
rxn44215 | unnamed reaction | Acetyl-CoA + L-beta-Lysine <=> CoA + H+ + (3S)-6-acetamido-3-aminohexanoate | EC 2.3.1.264; dG'0 -3.6 +/- 0.7 kcal/mol (eQuilibrator); MetaCyc RXN-18530; Rhea 33019, 33020, 33021, 33022
rxn45478 | unnamed reaction | 1-phosphatidyl-myo-inositol 2-mannose + ACYL-COA <=> CoA + Phosphatidyl-myo-inositol-6-acyl-mannose | EC 2.3.1.265; MetaCyc RXN-18608
rxn43107 | unnamed reaction | Acetyl-CoA + S18-N-terminal-L-alanine <=> CoA + H+ | EC 2.3.1.266; MetaCyc 2.3.1.128-RXN; not balanced as written (MI:C:-5/H:-8/N:-1/O:-2/R:-1)
rxn47615 | unnamed reaction | Acetyl-CoA + S5-N-terminal-L-alanine <=> CoA + H+ | EC 2.3.1.267; MetaCyc RXN-18434; not balanced as written (MI:C:-5/H:-8/N:-1/O:-2/R:-1)
rxn22823 | RXN-12363.c | Acetyl-CoA + Ethanol <=> CoA + Ethyl acetate | EC 2.3.1.268, 2.3.1.84; MetaCyc RXN-12363; Rhea 55972, 55973, 55974, 55975
rxn44381 | unnamed reaction | Diacylglycerol-Prolipoproteins + L-1-PHOSPHATIDYL-ETHANOLAMINE <=> H+ + 2-ACYL-GPE + a-mature-triacylated-lipoprotein | EC 2.3.1.269; MetaCyc RXN-19774
rxn40715 | unnamed reaction | Acetyl-CoA + L-Glutamate5-semialdehyde <=> CoA + H+ + 2-Acetamido-5-oxopentanoate | EC 2.3.1.271; dG'0 -4.3 +/- 0.6 kcal/mol (eQuilibrator); MetaCyc RXN-19376; Rhea 48232, 48233, 48234, 48235
rxn47989 | unnamed reaction | 2 2',4',6'-trihydroxyacetophenone <=> Phloroglucinol + 2,4-diacetylphloroglucinol | EC 2.3.1.272; dG'0 0.1 +/- 0.0 kcal/mol (eQuilibrator); MetaCyc RXN-19597; Rhea 48236, 48237, 48238, 48239
rxn47971 | unnamed reaction | Octanoyl-CoA + alpha-D-glucopyranosyl-(1->6)-2-O-(alpha-D-glucopyranosyl)-D-glycerate <=> CoA + 6-O-octanoyl-alpha-D-glucopyranosyl-(1->6)-2-O-(alpha-D-glucopyranosyl)-D-glycerate | EC 2.3.1.273; dG'0 -1.3 +/- 0.6 kcal/mol (eQuilibrator); MetaCyc RXN-19396; Rhea 52640, 52641, 52642, 52643